Diagram of genes and metabolite pathways associated with the major secondary metabolites of tea plants
Application of Multi-Perspectives in Tea Breeding and the Main Directions. Haozhen Li, et al. Int J Mol Sci. 2023 Aug;24(16). PMC10454712, F2

Diagram of genes and metabolite pathways associated with the major secondary metabolites of tea plants. (A) Catechin biosynthetic pathway. (B) Theanine biosynthesis pathway. (C) Caffeine biosynthesis pathway

Text mining of the figure suggests these Homo sapiens genes: GC, GCG, APRT
